Pathway: L-arginine biosynthesis
Organism: Streptococcus pyogenes serotype M3 (strain SSI-1)

Class: Amino-acid biosynthesis

Regulator: Arginine repressor, gene argR2 (SPs1806), UniProt P0CZ71
  Location: Cytoplasm
  Function: Regulates arginine biosynthesis genes.

Sub-pathway: carbamoyl phosphate from bicarbonate
Step 1 of 1: Carbamoyl phosphate synthase small chain, gene carA (SPs1293), UniProt P0DA13, EC 6.3.5.5
  hydrogencarbonate + L-glutamine + 2 ATP + H2O = carbamoyl phosphate + L-glutamate + 2 ADP + phosphate + 2 H(+) [RHEA:18633]
  L-glutamine + H2O = L-glutamate + NH4(+) [RHEA:15889]
  Function: Small subunit of the glutamine-dependent carbamoyl phosphate synthetase (CPSase). CPSase catalyzes the formation of carbamoyl phosphate from the ammonia moiety of glutamine, carbonate, and phosphate donated by ATP, constituting the first step of 2 biosynthetic pathways, one leading to arginine and/or urea and the other to pyrimidine nucleotides. The small subunit (glutamine amidotransferase) binds and cleaves glutamine to supply the large subunit with the substrate ammonia.
  Evidence for the pathway: by sequence model
Step 1 of 1: Carbamoyl phosphate synthase large chain, gene carB (SPs1292), UniProt P0DA15, EC 6.3.4.16, 6.3.5.5
  hydrogencarbonate + L-glutamine + 2 ATP + H2O = carbamoyl phosphate + L-glutamate + 2 ADP + phosphate + 2 H(+) [RHEA:18633]
  hydrogencarbonate + NH4(+) + 2 ATP = carbamoyl phosphate + 2 ADP + phosphate + 2 H(+) [RHEA:18029]
  Cofactors: Mg(2+), Mn(2+)
  Evidence for the pathway: by sequence model
